Organism: Homo sapiens
Source: DisGeNet, disease

Members (7):
1. ANO3, GABRG2, IMPA2, SCN1A, SCN1B, SCN2A, STX1B

Category: Febrile Convulsions